Text mining of the figure suggests these Homo sapiens genes: FANCM, MRE11, RAD50, FAAP24, ATR, FANCI, FAN1, IL1A, FANCD2, EME1, BLM, MUS81, SLX4, FANCL, ERCC1, FANCB, FAAP20, RAD51, BRCA1, RNF8
Text mining of the figure suggests these Mus musculus genes: Fancm, Rad50, Faap24, Atr, Fanci, Fan1, Il1a, Fancd2, Eme1, Blm, Mus81, Slx4, Fancl, Ercc1, Fancb, Faap20, Rad51, Rad51c, fa, Brca1, Palb2, Rnf8

Caption: (A) Overview of the important steps in Fanconi anemia (FA) signaling pathway. Damage signaling begins with the recruitment of FANCM, FAAP24, and MHF to a stalled replication fork, binding to the unwound DNA. Remodeling of the fork by FANCM leads to recruitment of RPA, the ssDNA-binding protein. RPA localization to the DNA is required for ATR activation, which phosphorylates several targets, including the components of the MRN complex, FANCD2, and FANCI. The MRN complex associates with CtIP, which assists in DNA end resection during HR. The FA core complex assembles and includes FANCA, FANCB, FANCC, FANCE, FANCF, FANCG, FANCL, and FANCM, FAAP20, FAAP24, and MHF, using FANCM, FAAP24, and MHF to bind DNA. Assembly of the core complex stimulates FANCL to monoubiquitinate FANCD2 and FANCI. Structure-specific endonucleases: MUS81-EME1 and ERCC1-XPF/FANCQ are recruited to the damage site via interaction with FANCP/SLX4. The core complex and FANCD2-FANCI are recruited to the chromatin where they facilitate resolution of the repair intermediate by TLS polymerases (REV1- Pol ζ-Pol η) and the homologous recombination machinery, including FANCJ/BPIP1/BACH1, FANCD1/BRCA2, RAD51, FANCN/PALB2, FANCO/RAD51C, and BRCA1. (B) Details of the protein–protein interactions important for recruitment of FA proteins to sites of DNA damage. The core complex is recruited to chromatin via interaction of FAAP20 with RNF8 and the FANCC interaction with BRCA2/FANCD1. RNF8-UBC13 polyubiquitinates histone H2A, marking the site of ICL damage. FANCD2 and FANCI are recruited to chromatin via interaction between FANCD2 and FANCE of the core complex. FAAP20 also interacts with the TLS polymerase REV1. Dissolution of the complex is dependent on UAF1/USP1 deubiquitinating FANCD2 and FANCI. (C) Events that occur independently of the FA core complex. Recruitment of FANCM, MHF, and FAAP24 to stalled forks does not require the core complex to be present or monoubiquitination of FANCD2 or FANCI. In addition, RPA loading and ATR activation do not require the core complex members. Finally, homologous recombination, in particular the formation of 53BP1 and BRCA1 foci, FANCJ recruitment to the chromatin, DSB end resection by MRN-CtIP, and RAD51 loading on the resected end, do not require the core complex.
Paper: Advances in Understanding the Complex Mechanisms of DNA Interstrand Cross-Link Repair. Cheryl Clauson, et al. Cold Spring Harb Perspect Biol. 2013 Oct;5(10):a012732. PMC4123742, F7
Pathway figure: Advances in Understanding the Complex Mechanisms of DNA Interstrand Cross-Link Repair
